MNXR193614: reaction in the MetaNetX namespace

Reaction: dTDP-3-deoxy-3-formamido-alpha-D-fucose (MNXM1132592) + a tetrahydrofolate (MNXM13027) = dTDP-3-amino-3,6-dideoxy-alpha-D-galactopyranose (MNXM2117) + an N10-formyltetrahydrofolate (MNXM8615)
Not balanced or not checked.
Compounds:
- dTDP-3-deoxy-3-formamido-alpha-D-fucose (MNXM1132592; metacycM:CPD-23858), C17H25N3O15P2, charge -2, SMILES CC1=CN([C@H]2C[C@H](O)[C@@H](COP(=O)([O-])OP(=O)([O-])O[C@H]3O[C@H](C)[C@H](O)[C@H](NC=O)[C@H]3O)O2)C(=O)NC1=O
- a tetrahydrofolate (MNXM13027; metacycM:THF-GLU-N), C19H21N7O5*, charge -1, SMILES [*]C(=O)CC[C@H](NC(=O)C1=CC=C(NC[C@H]2CNC3=C(N2)C(=O)NC(N)=N3)C=C1)C(=O)[O-]
- dTDP-3-amino-3,6-dideoxy-alpha-D-galactopyranose (MNXM2117; chebi:63305), C16H26N3O14P2, charge -1, SMILES CC1=CN([C@H]2C[C@H](O)[C@@H](COP(=O)([O-])OP(=O)([O-])O[C@H]3O[C@H](C)[C@H](O)[C@H]([NH3+])[C@H]3O)O2)C(=O)NC1=O
- an N10-formyltetrahydrofolate (MNXM8615; metacycM:FORMYL-THF-GLU-N), C20H21N7O6*, charge -1, SMILES [*]C(=O)CC[C@H](NC(=O)C1=CC=C(N(C=O)C[C@H]2CNC3=C(N2)C(=O)NC(N)=N3)C=C1)C(=O)[O-]
EC numbers: 2.1.2

The same reaction in each source database:
- MetaCyc RXN-22038: an N10-formyltetrahydrofolate + dTDP-3-amino-3,6-dideoxy-alpha-D-galactopyranose => a tetrahydrofolate + dTDP-3-deoxy-3-formamido-alpha-D-fucose + H+
